Organism: Homo sapiens

Regulation collected from pathway and interaction resources:
- ATM (Serine-protein kinase ATM) acts on [this gene product] [SPIKE; PMID 17525332]
- Binding partners, no direction known: CABP5 [HuRI, IntAct; PMID 25416956, 31515488, 32296183]; LXN [HuRI, IntAct; PMID 25416956, 32296183]; PGBD1 [HINT, IntAct; PMID 26871637, 33961781]; SCAND1 [HINT, HuRI, IntAct; PMID 33961781, 25416956, 32296183]; [this gene product] [HINT, IntAct; PMID 26871637, 36949045, 25416956]; ZKSCAN7 [HINT, HuRI, IntAct; PMID 26871637, 25416956, 31515488, 32296183]; ZNF24 [HINT, HuRI, IntAct; PMID 31403225, 33961781, 31515488, 32296183]; ZNF446 [HINT, HuRI, IntAct; PMID 26871637, 33961781, 32296183]; ZNF496 [HINT, HuRI, IntAct; PMID 26871637, 25416956, 31515488, 32296183]; ZSCAN21 [HINT, HuRI, IntAct; PMID 33961781, 32296183]; ZSCAN32 [HINT, IntAct; PMID 26871637, 33961781, 25416956, 31515488]

Intercellular roles and location: intracellular

Target: ZKSCAN4
Identifier: Q969J2
Protein name: Zinc finger protein with KRAB and SCAN domains 4